Reaction catalysed:
- an N-(1,2-saturated acyl)sphinganine + 2 Fe(II)-[cytochrome b5] + O2 + 2 H(+) = an N-[(2'R)-hydroxyacyl]sphinganine + 2 Fe(III)-[cytochrome b5] + H2O
Rhea reactions: an N-(1,2-saturated acyl)sphinganine + 2 Fe(II)-[cytochrome b5] + O2 + 2 H(+) = an N-[(2'R)-hydroxyacyl]sphinganine + 2 Fe(III)-[cytochrome b5] + H2O (RHEA:46512)
Cofactors recorded on its proteins: Zn(2+) (3)
Pathways recorded on its proteins:
- Sphingolipid metabolism (1)

Swiss-Prot proteins (3 in 2 organisms):
- Arabidopsis thaliana (Mouse-ear cress): FAH1 (O48916), FAH2 (Q9SUC5)
- Saccharomyces cerevisiae (strain ATCC 204508 / S288c) (Baker's yeast): SCS7 (Q03529)

This is EC 1.14.18.7, dihydroceramide fatty acyl 2-hydroxylase.
Other names: plant sphingolipid fatty acid 2-hydroxylase
Class: Oxidoreductases (EC 1.-.-.-) > Acting on paired donors, with incorporation or reduction of molecular oxygen. The oxygen incorporated need not be derived from O2 (EC 1.14.-.-) > With another compound as one donor, and incorporation of one atom of oxygen (EC 1.14.18.-)
Comments:
- The enzyme, characterized from plants, catalyzes the hydroxylation of carbon 2 of long- or very-long-chain fatty acids attached to sphinganine during de novo ceramide synthesis.
- The enzyme requires an external cytochrome b5 as the electron donor.
- The newly introduced 2-hydroxyl group has R-configuration. cf. EC 1.14.18.6.
